superpathway of glyoxylate cycle and fatty acid degradation

Organisms with evidence: Saccharomyces cerevisiae, Mycobacterium tuberculosis H37Rv, Arabidopsis thaliana, Helicobacter pylori 26695, Escherichia coli str. K-12 substr. MG1655, Ascaris suum, Homo sapiens, Methylorubrum extorquens AM1, Medicago sativa, Sus scrofa, Mytilus trossulus, Triticum aestivum, Micrococcus luteus, Pseudomonas putida KT2440, Cucumis sativus, Pseudomonas putida, Daucus carota, Acetobacter aceti, Haloarcula marismortui, Aspergillus terreus, Salmonella enterica subsp. enterica serovar Typhimurium, Saccharolobus solfataricus P2, Megathyrsus maximus
Source: MetaCyc
The source copy stores no step order; order and directions below are inferred from shared metabolites.

Identifier: PWY-561
Pathway class: Generation of Precursor Metabolites and Energy
Sub-pathways: glyoxylate cycle; fatty acid beta-oxidation II (plant peroxisome)
Linked pathways: phosphoenolpyruvate -> gluconeogenesis I
Expected taxonomic range: Viridiplantae
Key reactions: acyl-CoA oxidase; isocitrate lyase; malate synthase G

Steps:
1. an electron-transfer quinone [out] + succinate <=> an electron-transfer quinol [out] + fumarate (EC 1.3.5.1; RXN-14971)
   enzyme: succinate dehydrogenase (quinone) [Saccharomyces cerevisiae], encoded by SDH4 (YDR178W) + SDH3 (YKL141W) + SDH1 (YKL148C) + SDH2 (YLL041C)
   enzyme: succinate dehydrogenase [Mycobacterium tuberculosis], encoded by sdhA (O53370); located in membrane
   enzyme: succinate dehydrogenase [Arabidopsis thaliana], encoded by SDH1 (At5g66760) + SDH2 (At5g40650) + SDH3-1 (At5g09600) + SDH4 (At2g46505) + SDH5 (At1g47420) + SDH6 (At1g08480) + SDH7-2 (At3g47833) + SDH8 (At2g46390); activated by ATP, an ubiquinol; inhibited by oxaloacetate, thenoyl trifluoro acetone
   follows step 12
2. fumarate + H2O <=> (S)-malate (EC 4.2.1.2; FUMHYDR-RXN)
   enzyme: fumarase [Helicobacter pylori], encoded by fumC (HP_1325)
   enzyme: fumarase B [Escherichia coli], encoded by fumB (b4122); inhibited by superoxide
   enzyme: fumarase [Escherichia coli], encoded by fumD (b1675), fumE (b2929); located in cytosol
   enzyme: fumarase, gene not recorded
   enzyme: fumarase [Arabidopsis thaliana], encoded by FUM2 (At5g50950); located in cytosol
   enzyme: fumarase [Ascaris suum], encoded by AY296131 (Q7Z1D9); inhibited by NAD+ (competitive), meso-tartrate (competitive), ATP (competitive)
   enzyme: fumarate hydratase [Homo sapiens], encoded by FH (P07954)
   enzyme: fumarase C [Escherichia coli], encoded by fumC (b1611); inhibited by citrate (competitive), tungstate (competitive); located in cytosol
   enzyme: fumarate hydratase, gene not recorded
   enzyme: fumarase A [Escherichia coli], encoded by fumA (b1612); cofactors: a [4Fe-4S] iron-sulfur cluster; inhibited by superoxide, 2-hydroxy-3-nitropropionate, Ag+, Cd2+, Zn2+, Hg2+
   enzyme: fumarase [Mycobacterium tuberculosis], encoded by fumC (Rv1098c)
3. (S)-malate + NAD+ <=> oxaloacetate + NADH + H+ (EC 1.1.1.37; MALATE-DEH-RXN)
   enzyme: malate dehydrogenase [Arabidopsis thaliana], encoded by AT5G09660 (At5g09660), AT1G53240 (At1g53240), AT2G22780 (At2g22780)
   enzyme: malate dehydrogenase (NAD-linked) [Methylobacterium extorquens], encoded by mdh (MexAM1_META1p1537)
   enzyme: malate dehydrogenase (NAD) [Arabidopsis thaliana], encoded by At3G47520 (At3g47520); located in chloroplast
   enzyme: malate dehydrogenase (NAD) [Medicago sativa], encoded by cMDH (O48905); located in cytosol
   enzyme: malate dehydrogenase [Sus scrofa], encoded by MDH1 (P11708)
   enzyme: malate dehydrogenase [Mytilus trossulus], encoded by cmdh (Q3S893)
   enzyme: malate dehydrogenase [Mycobacterium tuberculosis], encoded by mdh (Rv1240)
   enzyme: malate dehydrogenase [Homo sapiens], encoded by MDH1 (P40925)
   enzyme: malate dehydrogenase (NAD), gene not recorded
   enzyme: malate dehydrogenase [Triticum aestivum], encoded by cyMDH (A3KLL4); located in cytosol
   enzyme: malate dehydrogenase [Escherichia coli], encoded by mdh (b3236); located in membrane, cytosol
   enzyme: malate dehydrogenase, gene not recorded
   enzyme: malate dehydrogenase [Homo sapiens], encoded by MDH2 (P40926); located in mitochondrial lumen
   follows step 13
4. a 2,3,4-saturated fatty acid + coenzyme A + ATP => a 2,3,4-saturated fatty acyl CoA + diphosphate + AMP (EC 6.2.1.-; ACYLCOASYN-RXN)
   enzyme: Long-chain-fatty-acid--CoA ligase ACSBG2 [Homo sapiens], encoded by ACSBG2 (UNQ2443/PRO5005)
   enzyme: fatty acid-CoA ligase [Homo sapiens], encoded by SLC27A2 (O14975); located in peroxisomal membrane, endoplasmic reticulum, peroxisomal lumen
   enzyme: long-chain acyl-CoA synthetase [Arabidopsis thaliana], encoded by LACS7 (At5g27600), LACS6 (At3g05970); located in peroxisome
   enzyme: Long-chain-fatty-acid--CoA ligase 5 [Homo sapiens], encoded by ACSL5 (UNQ633/PRO1250)
   enzyme: Long-chain-fatty-acid--CoA ligase ACSBG1 [Homo sapiens], encoded by ACSBG1 (Q96GR2)
   enzyme: fatty acid:CoA ligase (AMP-forming) [Homo sapiens], encoded by ACSL1 (P33121)
   enzyme: fatty acyl-CoA synthetase [Escherichia coli], encoded by fadD (b1805); cofactors: Mg2+; inhibited by thiocyanate, perchlorate; located in inner membrane (sensu Gram-negative Bacteria), cytosol
   enzyme: Long-chain-fatty-acid--CoA ligase 3 [Homo sapiens], encoded by ACSL3 (O95573)
   enzyme: Long-chain-fatty-acid--CoA ligase 6 [Homo sapiens], encoded by ACSL6 (Q9UKU0)
   enzyme: Long-chain-fatty-acid--CoA ligase 4 [Homo sapiens], encoded by ACSL4 (O60488)
   enzyme: short chain acyl-CoA synthetase [Escherichia coli], encoded by fadK (b1701); cofactors: Mg2+; located in inner membrane (sensu Gram-negative Bacteria), cytosol
   enzyme: 2,3,4-saturated fatty acyl-CoA ligase [Saccharomyces cerevisiae], encoded by FAA2 (YER015W); cofactors: Mg2+; located in peroxisomal membrane
5. a 2,3,4-saturated fatty acyl CoA + oxygen => a (2E)-2-enoyl-CoA + hydrogen peroxide (EC 1.3.3.6; RXN-11026)
   enzyme: fatty-acyl coenzyme A oxidase [Saccharomyces cerevisiae], encoded by POX1 (YGL205W); located in peroxisome
   enzyme: acyl-CoA oxidase [Saccharomyces cerevisiae], encoded by POX1 (YGL205W); activated by oleate; located in peroxisome
   enzyme: acyl coA oxidase [Micrococcus luteus], encoded by Mlut_11700 (C5CBS9)
   enzyme: acyl-CoA oxidase [Arabidopsis thaliana], encoded by ACX4 (At3g51840), ACX2 (At5g65110), ACX1 (At4g16760)
   enzyme: branched chain fatty acyl-CoA oxidase [Homo sapiens], encoded by ACOX2 (Q99424); cofactors: FAD; located in peroxisome
   enzyme: acyl-coenzyme A oxidase [Homo sapiens], encoded by ACOX1 (Q15067); located in peroxisome
   enzyme: acyl-CoA oxidase [Arabidopsis thaliana], encoded by ACX3 (At1g06290); cofactors: FAD; located in peroxisome
   enzyme: fatty acyl-CoA oxidase [Homo sapiens], encoded by ACOX1 (Q15067); cofactors: FAD; located in peroxisome
   follows step 8
6. a (2E)-2-enoyl-CoA + H2O <=> a 2,3,4-saturated (3S)-3-hydroxyacyl-CoA (EC 4.2.1.17; ENOYL-COA-HYDRAT-RXN)
   enzyme: enoyl-CoA hydratase [Escherichia coli], encoded by fadB (b3846); inhibited by tris-hydrochloride, iodoacetamide
   enzyme: Enoyl-CoA hydratase, mitochondrial [Homo sapiens], encoded by ECHS1 (P30084); located in mitochondrion
   enzyme: enoyl-CoA hydratase [Homo sapiens], encoded by EHHADH (Q08426); located in peroxisome
   enzyme: (3S)-3-hydroxyacyl-CoA hydro-lyase, gene not recorded (protein multifunctional protein MFP II)
   enzyme: enoyl-CoA hydratase [Arabidopsis thaliana], encoded by AIM1 (At4g29010)
   enzyme: 2-enoyl-CoA hydratase, gene not recorded (protein multifunctional protein MFP III)
   enzyme: enoyl-CoA hydratase [Pseudomonas putida], encoded by fadB (PP_2136)
   enzyme: enoyl-CoA hydratase [Escherichia coli], encoded by fadJ (b2341); located in cytosol
   enzyme: enoyl-CoA hydratase [Cucumis sativus], encoded by MFP-a; located in peroxisome
7. a 2,3,4-saturated (3S)-3-hydroxyacyl-CoA + NAD+ <=> a 2,3,4-saturated 3-oxoacyl-CoA + NADH + H+ (EC 1.1.1.35; OHACYL-COA-DEHYDROG-RXN)
   enzyme: 3S-hydroxyacyl-CoA dehydrogenase [Homo sapiens], encoded by EHHADH (Q08426); located in peroxisome
   enzyme: Hydroxyacyl-coenzyme A dehydrogenase, mitochondrial [Homo sapiens], encoded by HADH (Q16836); located in mitochondrion
   enzyme: 3-hydroxyacyl-CoA dehydrogenase [Escherichia coli], encoded by fadB (b3846); inhibited by tris-hydrochloride, iodoacetamide
   enzyme: 3-hydroxyacyl-CoA dehydrogenase [Escherichia coli], encoded by fadJ (b2341); located in cytosol
   enzyme: 3-hydroxyacyl-CoA dehydrogenase [Pseudomonas putida], encoded by fadB (PP_2136)
   enzyme: 3-hydroxyacyl-CoA dehydrogenase [Arabidopsis thaliana], encoded by AT3G06860 (At3g06860)
   enzyme: 3-hydroxyacyl-CoA dehydrogenase type-2 [Homo sapiens], encoded by HSD17B10 (Q99714)
   enzyme: 3S-hydroxyacyl-CoA dehydrogenase [Cucumis sativus], encoded by MFP-a; located in peroxisome
8. a 2,3,4-saturated 3-oxoacyl-CoA + coenzyme A => a 2,3,4-saturated fatty acyl CoA + acetyl-CoA (EC 2.3.1.16; KETOACYLCOATHIOL-RXN)
   enzyme: 3-ketoacyl-CoA thiolase [Homo sapiens], encoded by SCP2 (P22307), ACAA1 (P09110); located in peroxisome
   enzyme: 3-ketoacyl-CoA thiolase [Homo sapiens], encoded by ACAA2 (P42765); located in mitochondrion
   enzyme: 3-oxoacyl CoA thiolase [Saccharomyces cerevisiae], encoded by POT1 (YIL160C)
   enzyme: β-ketoacyl-CoA thiolase [Pseudomonas putida], encoded by pcaF (Q51956)
   enzyme: acetyl-CoA C-acyltransferase [Escherichia coli], encoded by fadI (b2342); located in cytosol
   enzyme: 3-ketoacyl-CoA thiolase [Homo sapiens], encoded by HADHB (MSTP029); located in mitochondrion, mitochondrial envelope
   enzyme: 3-ketoacyl-CoA thiolase [Escherichia coli], encoded by fadA (b3845); inhibited by tris, iodoacetamide, N-ethylmaleimide; located in cytosol
   enzyme: acetyl-CoA C-acyltransferase [Pseudomonas putida], encoded by fadA (PP_2137)
   enzyme: 3-ketoacyl-CoA thiolase [Arabidopsis thaliana], encoded by PED1 (At2g33150)
9. acetyl-CoA + H2O + oxaloacetate => citrate + coenzyme A + H+ (EC 2.3.3.3, 2.3.3.16, 2.3.3.1; CITSYN-RXN)
   enzyme: citrate synthase [Escherichia coli], encoded by gltA (b0720); activated by acetyl-CoA (allosteric), K+, ADP-D-ribose; inhibited by 2-oxoglutarate (allosteric), adenosine 3'-monophosphate (competitive), carboxymethyl-CoA, NADH (allosteric), propanoyl-CoA; located in cytosol
   enzyme: citrate synthase, gene not recorded
   enzyme: citrate synthase [Mycobacterium tuberculosis], encoded by gltA2 (Rv0896)
   enzyme: citrate synthase [Daucus carota], encoded by CS (O80433); located in mitochondrion
   enzyme: citrate synthase [Acetobacter aceti], encoded by aarA (P20901)
   enzyme: citrate synthase [Saccharomyces cerevisiae], encoded by CIT3 (YPR001W)
   enzyme: citrate synthase [Helicobacter pylori], encoded by gltA (HP_0026)
   enzyme: citrate synthase [Escherichia coli], encoded by prpC (b0333); located in cytosol
   enzyme: citrate synthase [Haloarcula marismortui], encoded by citZ (Q5UZI9)
   enzyme: citrate synthase [Homo sapiens], encoded by CS (O75390)
   enzyme: citrate synthase [Arabidopsis thaliana], encoded by CSY4 (At2g44350); located in mitochondrion
   follows step 3
10. citrate <=> cis-aconitate + H2O (EC 4.2.1.3; ACONITATEDEHYDR-RXN)
   enzyme: citrate dehydratase [Homo sapiens], encoded by ACO2 (Q99798); located in mitochondrial lumen
   enzyme: aconitase [Aspergillus terreus], encoded by Aco (O74699); located in mitochondrial lumen
   enzyme: aconitate hydratase [Salmonella enterica], encoded by acnB (STM0158), acnA (STM1712)
   enzyme: citrate hydro-lyase [Escherichia coli], encoded by acnB (b0118); cofactors: a [4Fe-4S] iron-sulfur cluster; located in cytosol
   enzyme: citrate hydro-lyase (cis-aconitate-forming), gene not recorded (protein aconitase)
   enzyme: Cytoplasmic aconitate hydratase [Homo sapiens], encoded by ACO1 (P21399); located in cytosol
   enzyme: aconitase [Arabidopsis thaliana], encoded by ACO1 (At4g35830)
   enzyme: citrate hydro-lyase (cis-aconitate-forming) [Mycobacterium tuberculosis], encoded by acn (Rv1475c)
   enzyme: aconitate hydratase [Saccharomyces cerevisiae], encoded by ACO1 (YLR304C)
   enzyme: citrate hydro-lyase (cis-aconitate-forming) [Escherichia coli], encoded by acnA (b1276); cofactors: a [4Fe-4S] iron-sulfur cluster; located in cytosol
11. cis-aconitate + H2O <=> D-threo-isocitrate (EC 4.2.1.3; ACONITATEHYDR-RXN)
   enzyme: D-threo-isocitrate hydro-lyase (cis-aconitate-forming) [Mycobacterium tuberculosis], encoded by acn (Rv1475c)
   enzyme: D-threo-isocitrate hydro-lyase (cis-aconitate-forming) [Escherichia coli], encoded by acnA (b1276); cofactors: a [4Fe-4S] iron-sulfur cluster; located in cytosol
   enzyme: aconitate hydratase [Saccharomyces cerevisiae], encoded by ACO1 (YLR304C)
   enzyme: D-threo-isocitrate hydro-lyase [Escherichia coli], encoded by acnB (b0118); cofactors: a [4Fe-4S] iron-sulfur cluster; located in cytosol
   enzyme: aconitase [Arabidopsis thaliana], encoded by ACO1 (At4g35830)
   enzyme: aconitate hydratase [Homo sapiens], encoded by ACO1 (P21399); located in cytosol
   enzyme: D-threo-isocitrate hydro-lyase (cis-aconitate-forming), gene not recorded (protein aconitase)
   enzyme: aconitate hydratase [Homo sapiens], encoded by ACO2 (Q99798); located in mitochondrial lumen
12. D-threo-isocitrate <=> glyoxylate + succinate (EC 4.1.3.1; ISOCIT-CLEAV-RXN)
   enzyme: isocitrate lyase [Mycobacterium tuberculosis], encoded by icl (Rv0467); cofactors: Mn2+, Mg2+; inhibited by (S)-malate, 3-nitropropanoate, itaconic anhydride, itaconate, 3-bromopyruvate, oxalate
   enzyme: isocitrate lyase [Escherichia coli], encoded by aceA (b4015); cofactors: Mg2+; inhibited by 2-oxoglutarate, 3-phospho-D-glycerate (competitive), 2-hydroxymalonate, methylmalonate, malonate (competitive), 5,5'-dithio-bis-2-nitrobenzoate, Hg2+, itaconate (uncompetitive), 3-nitropropanoate, glycolate, cis-aconitate, chloride, iodoacetate, Ca2+, succinate (uncompetitive), phosphoenolpyruvate (uncompetitive), oxalate (competitive), allicin
   enzyme: isocitrate lyase [Arabidopsis thaliana], encoded by icl (At3g21720)
13. acetyl-CoA + H2O + glyoxylate => H+ + (S)-malate + coenzyme A (EC 2.3.3.9; MALSYN-RXN)
   enzyme: malate synthase A [Escherichia coli], encoded by aceB (b4014); cofactors: Mg2+; inhibited by pyruvate (competitive), oxalate (competitive); located in cytosol
   enzyme: malate synthase, gene not recorded
   enzyme: Malate synthase G GlcB [Mycobacterium tuberculosis], encoded by glcB (Rv1837c); located in inner membrane (sensu Actinobacteria), cytosol, cell wall (sensu Actinobacteria), extracellular space
   enzyme: malate synthase [Sulfolobus solfataricus], encoded by SSO1334 (Q97YI7)
   enzyme: malate synthase G [Escherichia coli], encoded by glcB (b2976); cofactors: Mg2+; inhibited by pyruvate, glycolate (competitive), oxalate (competitive); located in cytosol
   enzyme: malate synthase [Mycobacterium tuberculosis], encoded by glcB (Rv1837c); cofactors: Mn2+, Mg2+; inhibited by 3-bromopyruvate, (S)-malate, oxalate, phosphoenolpyruvate; located in inner membrane (sensu Actinobacteria), cytosol, cell wall (sensu Actinobacteria), extracellular space
   enzyme: malate synthase [Arabidopsis thaliana], encoded by MLS (At5g03860)
   enzyme: malate synthase [Saccharomyces cerevisiae], encoded by DAL7 (YIR031C), MLS1 (YNL117W)
   enzyme: malate synthase [Homo sapiens], encoded by CLYBL (Q8N0X4); cofactors: Mg2+
   follows step 8
14. oxaloacetate + ATP <=> CO2 + phosphoenolpyruvate + ADP (EC 4.1.1.49; PEPCARBOXYKIN-RXN)
   enzyme: phosphoenolpyruvate carboxykinase (ATP) [Megathyrsus maximus], encoded by PEPCK (Q7XAU8)
   enzyme: phosphoenolpyruvate carboxykinase (ATP) [Arabidopsis thaliana], encoded by PCK1 (At4g37870); located in cytosol
   enzyme: phosphoenolpyruvate carboxykinase (ATP) [Escherichia coli], encoded by pck (b3403); cofactors: Mg2+; activated by Ca2+; inhibited by phosphoenolpyruvate, ATP; located in cytosol
   follows step 3

Genes (93): SDH4, SDH3, SDH1, SDH2, sdhA, SDH3-1, SDH5, SDH6, SDH7-2, SDH8, fumC, fumB, fumD, FUM2, AY296131, FH, fumE, fumA, AT5G09660, mdh, At3G47520, cMDH, MDH1, cmdh, AT1G53240, cyMDH, AT2G22780, MDH2, ACSBG2, SLC27A2, LACS7, ACSL5, ACSBG1, ACSL1, fadD, ACSL3, ACSL6, ACSL4, fadK, FAA2, LACS6, POX1, Mlut_11700, ACX4, ACOX2, ACX2, ACOX1, ACX1, ACX3, fadB, ECHS1, EHHADH, AIM1, fadJ, MFP-a, HADH, AT3G06860, HSD17B10, SCP2, ACAA2, POT1, pcaF, fadI, ACAA1, HADHB, fadA, PED1, gltA, gltA2, CS, aarA, CIT3, prpC, citZ, CSY4, ACO2, Aco, acnB, ACO1, acn, acnA, icl, aceA, aceB, glcB, SSO1334, MLS, DAL7, MLS1, CLYBL, PEPCK, PCK1, pck
